Reaction: 2 4-amino-4-deoxy-alpha-L-arabinopyranosyl di-trans,octa-cis-undecaprenyl phosphate (MNXM1365325) + alpha-Kdo-(2->4)-alpha-Kdo-(2->6)-lipid A (E. coli) (MNXM730505) = 2 di-trans,octa-cis-undecaprenyl phosphate (MNXM1372532) + (beta-L-Ara4N)2-(Kdo)2-lipid A (MNXM728895)
Mass and charge balanced.
Compounds:
- 4-amino-4-deoxy-alpha-L-arabinopyranosyl di-trans,octa-cis-undecaprenyl phosphate (MNXM1365325; chebi:60463), C60H100NO7P, charge 0, SMILES CC(C)=CCC/C(C)=C/CC/C(C)=C/CC/C(C)=C\CC/C(C)=C\CC/C(C)=C\CC/C(C)=C\CC/C(C)=C\CC/C(C)=C\CC/C(C)=C\CC/C(C)=C\COP(=O)([O-])O[C@@H]1OC[C@H]([NH3+])[C@H](O)[C@H]1O
- alpha-Kdo-(2->4)-alpha-Kdo-(2->6)-lipid A (E. coli) (MNXM730505; chebi:58540), C110H196N2O39P2, charge -6, SMILES CCCCCCCCCCCCCC(=O)O[C@H](CCCCCCCCCCC)CC(=O)O[C@@H]1[C@@H](NC(=O)C[C@@H](CCCCCCCCCCC)OC(=O)CCCCCCCCCCC)[C@H](OC[C@H]2O[C@H](OP(=O)([O-])[O-])[C@H](NC(=O)C[C@H](O)CCCCCCCCCCC)[C@@H](OC(=O)C[C@H](O)CCCCCCCCCCC)[C@@H]2O)O[C@H](CO[C@]2(C(=O)[O-])C[C@@H](O[C@]3(C(=O)[O-])C[C@@H](O)[C@@H](O)[C@@H]([C@H](O)CO)O3)[C@@H](O)[C@@H]([C@H](O)CO)O2)[C@H]1OP(=O)([O-])[O-]
- di-trans,octa-cis-undecaprenyl phosphate (MNXM1372532; chebi:60392), C55H89O4P, charge -2, SMILES CC(C)=CCC/C(C)=C/CC/C(C)=C/CC/C(C)=C\CC/C(C)=C\CC/C(C)=C\CC/C(C)=C\CC/C(C)=C\CC/C(C)=C\CC/C(C)=C\CC/C(C)=C\COP(=O)([O-])[O-]
- (beta-L-Ara4N)2-(Kdo)2-lipid A (MNXM728895; chebi:71399), C120H218N4O45P2, charge -2, SMILES CCCCCCCCCCCCCC(=O)O[C@H](CCCCCCCCCCC)CC(=O)O[C@@H]1[C@@H](NC(=O)C[C@@H](CCCCCCCCCCC)OC(=O)CCCCCCCCCCC)[C@H](OC[C@H]2O[C@H](OP(=O)([O-])O[C@H]3OC[C@H]([NH3+])[C@H](O)[C@H]3O)[C@H](NC(=O)C[C@H](O)CCCCCCCCCCC)[C@@H](OC(=O)C[C@H](O)CCCCCCCCCCC)[C@@H]2O)O[C@H](CO[C@]2(C(=O)[O-])C[C@@H](O[C@]3(C(=O)[O-])C[C@@H](O)[C@@H](O)[C@@H]([C@H](O)CO)O3)[C@@H](O)[C@@H]([C@H](O)CO)O2)[C@H]1OP(=O)([O-])O[C@H]1OC[C@H]([NH3+])[C@H](O)[C@H]1O

The same reaction in each source database:
- Rhea: 2 4-amino-4-deoxy-alpha-L-arabinopyranosyl di-trans,octa-cis-undecaprenyl phosphate + alpha-Kdo-(2->4)-alpha-Kdo-(2->6)-lipid A (E. coli) = (beta-L-Ara4N)2-(Kdo)2-lipid A + 2 di-trans,octa-cis-undecaprenyl phosphate

Names: lipid IVA 4-amino-4-deoxy-L-arabinosyltransferase
EC numbers: 2.4.2.43 (lipid IVA 4-amino-4-deoxy-L-arabinosyltransferase)
Source identifiers: Rhea 35371
MetaNetX MNXR167057
